microRNA: hsa-miR-512-5p
Species: Homo sapiens
Database: DIANA-TarBase

Experimentally supported targets (58):
- ARF6 (ARF GTPase 6)
- ETV1 (ETS variant transcription factor 1)
- KIAA1549L (KIAA1549 like)
- DYNC1LI2 (dynein cytoplasmic 1 light intermediate chain 2)
- EPB41L2 (erythrocyte membrane protein band 4.1 like 2)
- UBQLN1 (ubiquilin 1)
- PGPEP1 (pyroglutamyl-peptidase I)
- SLC7A1 (solute carrier family 7 member 1)
- TFAM (transcription factor A, mitochondrial)
- HIPK2 (homeodomain interacting protein kinase 2)
- UBR4 (ubiquitin protein ligase E3 component n-recognin 4)
- DENR (density regulated re-initiation and release factor)
- RNF38 (ring finger protein 38)
- ATP5F1B (ATP synthase F1 subunit beta)
- IARS2 (isoleucyl-tRNA synthetase 2, mitochondrial)
- ZNF268 (zinc finger protein 268)
- RACK1 (receptor for activated C kinase 1)
- UGCG (UDP-glucose ceramide glucosyltransferase)
- CLTA (clathrin light chain A)
- CHD9 (chromodomain helicase DNA binding protein 9)
- AHNAK (AHNAK nucleoprotein)
- SNRNP200 (small nuclear ribonucleoprotein U5 subunit 200)
- STC1 (stanniocalcin 1)
- BLTP2 (bridge-like lipid transfer protein family member 2)
- GPNMB (glycoprotein nmb)
- MORC3 (MORC family CW-type zinc finger 3)
- POLR2C (RNA polymerase II subunit C)
- ATXN2L (ataxin 2 like)
- NHLRC2 (NHL repeat containing 2)
- PLEC (plectin)
- NHP2 (NHP2 ribonucleoprotein)
- GREM1 (gremlin 1, DAN family BMP antagonist)
- ANKRD13C (ankyrin repeat domain 13C)
- DNAJB1 (DnaJ heat shock protein family (Hsp40) member B1)
- MTHFD2 (methylenetetrahydrofolate dehydrogenase (NADP+ dependent) 2, methenyltetrahydrofolate cyclohydrolase)
- TNFSF15 (TNF superfamily member 15)
- MEIS1 (Meis homeobox 1)
- DDX24 (DEAD-box helicase 24)
- UNK (unk zinc finger)
- TRIB1 (tribbles pseudokinase 1)
- TMPO (thymopoietin)
- DDX23 (DEAD-box helicase 23)
- PPP1CC (protein phosphatase 1 catalytic subunit gamma)
- ZFP36 (ZFP36 zinc finger CCCH-type)
- ATP2A2 (ATPase sarcoplasmic/endoplasmic reticulum Ca2+ transporting 2)
- GOLGB1 (golgin B1)
- MIS12 (MIS12 kinetochore complex component)
- SEPHS2 (selenophosphate synthetase 2)
- HOXA10 (homeobox A10)
- CMBL (carboxymethylenebutenolidase homolog)
- POLR3A (RNA polymerase III subunit A)
- PCBP2 (poly(rC) binding protein 2)
- GPX4 (glutathione peroxidase 4)
- GIT2 (GIT ArfGAP 2)
- FLII (FLII actin remodeling protein)
- RCC2 (regulator of chromosome condensation 2)
- PDE4DIP (phosphodiesterase 4D interacting protein)
- SPRY4 (sprouty RTK signaling antagonist 4)
